Pathway figure: New developments implicating IL-21 in autoimmune disease
Paper: New developments implicating IL-21 in autoimmune disease. Heather M. Ren, et al. J Autoimmun. ;122:102689-102689. PMC8293794, F1
Automatic matches of the figure's words to Homo sapiens gene names (unchecked): CD4, IFNG, IL21R, STAT1, STAT3

Caption: The CD4 T cell-IL-21:IL21R-CD8 T cell axis. High TCR signaling leads to increased expression of PD-1 as well as of other molecules associated with TFH and TPH polarization such as ICOS and the ability to produce IL-21. When these CD4 T cells enter tissues, e.g. the joint space, and are activated they produce IL-21. This CD4 T cell-derived IL-21 signals to CD8 T cells activated through their TCRs. The insert shows the specific IL21R signaling pathway that occurs within the CD8 T cell. JAK1/3 signals primarily through STAT3 which leads to transcription of many different genes associated with TRM. Signaling also occurs through phosphatidylinositol 3-kinase (PI3K) and mitogen-activated protein kinase (MAPK). The combined results of these signals ascribe the cell to a metabolic profile that supports chronic inflammation including through the release of IFNγ. The IFNγ from the CD8 T cell furthers the inflammation in the joint space leading to tissue destruction and pain. Figure image created with BioRender.com.
